Reaction: 7 Malonyl-CoA + 2-Methylpropanoyl-CoA + 5 2-Methylmalonyl-CoA <-> 13 Coenzyme A + 12 CO2 + 6,8a-Seco-6,8a-deoxy-5-oxoavermectin ''2b'' aglycone (SABIO-RK)